EC 3.1.4.58: RNA 2',3'-cyclic 3'-phosphodiesterase (BRENDA)

Makino, S.; Sawasaki, T.; Endo, Y.; Takai, K. In vitro dissection revealed that the kinase domain of wheat RNA ligase is physically isolatable from the flanking domains as a non-overlapping domain enzyme (2010), Biochem. Biophys. Res. Commun., 397, 762-766 .
Organisms: Triticum aestivum
Substrates and products: RNA ligase contains 5'-hydroxyl kinase, 2',3'-cyclic phosphate 3'-phosphodiesterase, and 5'-phosphate 2'-phosphate-3'-hydroxyl RNA ligase activities
Function: physiological function (RNA ligase contains 5'-hydroxyl kinase, 2',3'-cyclic phosphate 3'-phosphodiesterase, and 5'-phosphate 2'-phosphate-3'-hydroxyl RNA ligase activities. Each of the three activities can be assigned to a non-overlapping domain that does not require the presence of the other part(s) of the enzyme for its activity. The CPD activity is located on the residues 886-1042 fragment)
Subunits: RNA ligase contains 5'-hydroxyl kinase, 2',3'-cyclic phosphate 3'-phosphodiesterase, and 5'-phosphate 2'-phosphate-3'-hydroxyl RNA ligase activities. Each of the three activities can be assigned to a non-overlapping domain that does not require the presence of the other part(s) of the enzyme for its activity. The CPD activity is located on the residues 886-1042 fragment

Sakamoto, Y.; Tanaka, N.; Ichimiya, T.; Kurihara, T.; Nakamura, K.T. Crystal structure of the catalytic fragment of human brain 2,3-cyclic-nucleotide 3-phosphodiesterase (2005), J. Mol. Biol., 346, 789-800 .
Organisms: Homo sapiens
Protein: CNP (P09543)
Source tissue: brain
Crystal structure: structure of the catalytic fragment, at 1.8 A resolution. The molecule is comprised of two topologically equivalent three-stranded antiparallel beta-sheets that are related by a pseudo 2fold symmetry. Each beta-sheet contains an H-X-T-X motif, which is strictly conserved among members of the 2H phosphoesterase superfamily. The catalytic mechanism employs the nucleophilic water molecule activated by His310
Names used: CNP

Gravel, M.; Robert, F.; Kottis, V.; Gallouzi, I.E.; Pelletier, J.; Braun, P.E. 2',3'-Cyclic nucleotide 3'-phosphodiesterase a novel RNA-binding protein that inhibits protein synthesis (2009), J. Neurosci. Res., 87, 1069-1079 .
Organisms: Rattus norvegicus
Protein: Cnp (P13233)
Function: physiological function (CNP associates with poly(A)+ mRNAs in vivo and suppresses translation in vitro in a dose-dependent manner. The inhibitory effect of CNP on translation can be suppressed by RNA aptamers. CNP1 can bridge an association between tubulin and RNA)
Crystal structure: structure of the catalytic domain by NMR studies
Names used: CNP1

Kanai, A.; Sato, A.; Fukuda, Y.; Okada, K.; Matsuda, T.; Sakamoto, T.; Muto, Y.; Yokoyama, S.; Kawai, G.; Tomita, M. Characterization of a heat-stable enzyme possessing GTP-dependent RNA ligase activity from a hyperthermophilic archaeon, Pyrococcus furiosus (2009), RNA, 15, 420-431 .
Organisms: Pyrococcus furiosus
Protein: PF0027 (Q8U4Q3)
Natural substrates and products: (ribonucleotide)n-2',3'-cyclic phosphate + H2O -> (ribonucleotide)n-2'-phosphate
Substrates and products: protein possesses GTP-dependent RNA ligase activity and synthetic tRNA halves bearing 2',3'-cyclic phosphate and 5'-OH termini are substrates for the ligation reaction in vitro, reaction of EC 6.5.1. Protein shows strong CPDase activity, the RNA ligase activity is quite weak
Subunits: x * 21000, calculated, x * 22000, SDS-PAGE
pH optimum: 8 (assay at)
Temperature optimum: 60 °C (assay at)
Cloning: expression in Escherichia coli
Names used: CPDase; PF0027; RNA 2',3'-cyclic phosphodiesterase

Han, W.; Cheng, J.; Zhou, C.; Hua, Y.; Zhao, Y. Crystal structure of the RNA 2',3'-cyclic phosphodiesterase from Deinococcus radiodurans (2017), Acta Crystallogr. Sect. F, 73, 276-280 .
Organisms: Deinococcus radiodurans
Protein: O32509
Crystal structure: structure to 1.6 A resolution. The enzyme is in an open conformation in the absence of substrate
Cloning: expression in Escherichia coli
Names used: CDPase

Han, W.; Zhou, C.; Cheng, J.; Pan, M.; Hua, Y.; Zhao, Y. Characterization and role of a 2',3'-cyclic phosphodiesterase from Deinococcus radiodurans (2017), Biotechnol. Lett., 39, 1211-1217 .
Organisms: Deinococcus radiodurans, Deinococcus radiodurans ATCC 13939
Protein: DR_2339 (Q7DF71) [Deinococcus radiodurans, Deinococcus radiodurans ATCC 13939]
Natural substrates and products: nucleoside 2',3'-cyclic phosphate + H2O -> nucleoside 2'-phosphate [Deinococcus radiodurans, Deinococcus radiodurans ATCC 13939]
Expression: up-regulated (the mRNA expression is approximately 14fold increased after 3 h of 20 mM H2O2 treatment every 30 min) [Deinococcus radiodurans]
Stability: additional NMP greatly enhances the enzyme tolerance to H2O2 [Deinococcus radiodurans]
Cloning: expressed in Escherichia coli [Deinococcus radiodurans]
Names used: 2',3'-cyclic phosphodiesterase [Deinococcus radiodurans]; CPDase [Deinococcus radiodurans]; dr2339 [Deinococcus radiodurans]